PPP1R1B: pathway-derived functional interactions
Reactome functional interaction network. Organism: Homo sapiens.

PPP1R1B acts on and is acted on by [catalysis, same complex, shared input] PPP1CA.
PPP1R1B inhibits (-) [inhibition] PDE4B.
PPP1R1B inhibits (-) and is acted on by [catalysis, inhibition] PRKACB, PRKACG.
PPP1R1B is acted on by [activation] CDK4, CDK5R1, PRKAR1A, PRKAR2A, PRKAR2B.
PPP1R1B is acted on by [catalysis, inhibition, same complex, shared input] PRKACA.
PPP1R1B is acted on by [catalysis] CDK5, PPP2R5D, PPP3CA, PPP3CB, PPP3CC, PPP3R1.
PPP1R1B is functionally linked, without direction, to [same reaction] CALM3.